A compound

## Properties
- Formula: C7H16O7
- Exact mass: 212.0896
- Mol weight: 212.20

The compound described above: Volemitol
KEGG compound C08260
Also called: D-glycero-D-manno-Heptitol

## Cross-references
- CAS: 488-38-0
- PubChem: 10459
- ChEBI: 10017
- KNApSAcK: C00001175
- J-GLOBAL: J15.955G
